Relations of Homo sapiens LINC00910 in Comparative Toxicogenomics Database, through Pathway Commons
Gene-to-gene relations here were derived automatically, often by joining two papers through a shared chemical. They need not mean that one gene acts on the other.

LINC00910 has its state changed by OGA.
LINC00910 is affected by N,N-diethyl-m-toluamide [PMID 28991164]; birabresib [PMID 35486664]; enzyme inhibitor [PMID 23301498]; fipronil [PMID 28991164]; permethrin [PMID 37047231].